SPINOCEREBELLAR ATAXIA 8
Organism: Homo sapiens
Source: DisGeNet, disease

Members (2):
- ATXN8, ATXN8OS